folic acid
Type: small molecule
Organism: Homo sapiens
Identifier: CHEBI:27470

Curated causal relations that act on it:
- Food intake (phenotype) up-regulates folic acid (small molecule) (indirect).
  Evidence (PMID 19706381; Homo sapiens): The U.S. Reference Daily Intake (Daily Value) for FA is 0.4 mg for adults to aid in the prevention of birth defects and anemia, or double this amount for pregnant or lactating women.